Kulyashov2020 - Genome-Scale Metabolic Model for Geobacillus icigianus (BioModels BIOMD0000001091): Glycerophospholipid metabolism
Organism: Geobacillus icigianus
10 reactions and 13 genes.
The model assigns no subsystems; reactions are grouped by the KEGG pathway of their KEGG reaction, so a group may be only a fragment of its pathway.

1. sn-Glycero-3-phosphocholine glycerophosphohydrolase (GPDDA1), EC 3.1.4.2, 3.1.4.46
   Glycerophosphocholine + H2O → Choline + Glycerol-3-phosphate + H+  (cytosol)
   Genes: EP10_06435

2. sn-Glycerol-3-phosphate:NADP+ 2-oxidoreductase (G3PD2), EC 1.1.1.94
   Glycerol-3-phosphate + NADP ⇌ Glycerone-phosphate + H+ + NADPH  (cytosol)
   Genes: EP10_12270 or EP10_12270

3. sn-Glycerol-3-phosphate:NAD+ 2-oxidoreductase (G3PD1ir), EC 1.1.1.8, 1.1.1.94
   Glycerol-3-phosphate + NAD ⇌ Glycerone-phosphate + H+ + NADH  (cytosol)
   Genes: EP10_12270 or EP10_12270

4. Acyl-CoA:glycerone-phosphate O-acyltransferase (SCT1_2), EC 2.3.1.42
   Acyl-CoA + Glycerone-phosphate ⇌ CoA + Acylglycerone phosphate  (cytosol)
   Genes: EP10_11215 and KFX32863.1

5. sn-Glycerol-3-phosphate:(acceptor) 2-oxidoreductase (G3PDm), EC 1.1.99.5, 1.1.5.3
   FAD + Glycerol-3-phosphate + H+ ⇌ Glycerone-phosphate + FADH2  (cytosol)
   Genes: EP10_13380 or (KFX32659.1 and KFX32195.1)

6. CTP:sn-glycerol-3-phosphate cytidylyltransferase (G3PCT), EC 2.7.7.39
   CTP + Glycerol-3-phosphate → CDPglycerol + PPi  (cytosol)

7. Phosphatidylcholine:sterol O-acyltransferase (R02114), EC 2.3.1.43
   Sterol + Lecithin ⇌ 2-Lysolecithin + Steryl ester  (cytosol)
   Genes: EP10_04070 and KFX35436.1

8. CTP:ethanolamine-phosphate cytidylyltransferase (MUQ1), EC 2.7.7.14
   CTP + Phosphoethanolamine ⇌ CDPethanolamine + PPi  (cytosol)
   Genes: EP10_06645 and KFX34397.1

9. sn-Glycero-3-phosphoethanolamine glycerophosphohydrolase (GPDDA2pp), EC 3.1.4.2, 3.1.4.46
   Glycerophosphoethanolamine + H2O → Aminoethanol + Glycerol-3-phosphate + H+  (cytosol)
   Genes: EP10_06435

10. ethanolamine ammonia-lyase (acetaldehyde-forming) (R00749), EC 4.3.1.7
   Aminoethanol → Acetaldehyde + NH3  (cytosol)
   Genes: KFX35724.1 and EP10_03120

Genes: KFX35724.1, EP10_03120, EP10_12270, EP10_06435, EP10_04070, KFX35436.1, EP10_06645, KFX34397.1, EP10_11215, KFX32863.1, EP10_13380, KFX32659.1, KFX32195.1